Possible Homo sapiens genes, matched automatically to the figure's text: CDH1, RAC1, RCC2, SRC, RHOA, LATS2, LATS1, ARHGAP29, MAP4K4

Caption: Mechanotransduction in tumor cells: sensing and transducing mechanical signals from the ECM into intracellular biochemical signals. Mechanical signals are primarily transduced into the cell via integrins, the Rho signaling pathway, and the Hippo signaling pathway. Integrin activation promotes invasion and cytoskeletal remodeling through the FAK-Src pathway and actin signaling. In the Rho pathway, RhoA maintains actin structure, while Rac1 facilitates lamellipodia formation and regulates glucose uptake. The Hippo pathway, through phosphorylation and dephosphorylation of YAP/TAZ, translocates these factors to the nucleus, where they regulate actin-associated and invasion-related gene expression
Paper: Mechanical forces in the tumor microenvironment: roles, pathways, and therapeutic approaches. Yanli Zhang, et al. J Transl Med. 2025;23(NA). PMC11899831, F3
Pathway figure: Mechanotransduction in tumor cells: sensing and transducing mechanical signals from the ECM into intracellular biochemical signals
